abmA, Acetyltransferase (MITE MITE0000122; uniprot I1ZAY8, genpept AFJ20767.1)

Organism: Streptomyces sp. ATCC 700974
Cluster: albomycin delta2, albomycin delta1, albomycin epsilon (MIBiG BGC0002300)

Reaction 1: acetylation
  N[C@@H](CCCNO)C(=O)O => CC(=O)N(O)CCC[C@H](N)C(=O)O
  reaction SMARTS: [#7:1]/[#6@:2](-[#6:8](-[#8:10])=[#8:9])-[#6:3]-[#6:4]-[#6:5]-[#7:6]-[#8:7]>>[#6]-[#6](-[#7:6](-[#6:5]-[#6:4]-[#6:3]-[#6@@:2](-[#6:8](-[#8:10])=[#8:9])/[#7:1])-[#8:7])=[#8]
  evidence: Knock-out studies; doi:10.1016/j.jbc.2023.104573

References: doi:10.1016/j.jbc.2023.104573